RAB21: innate immunity interactions
Curated in InnateDB. Organism: Homo sapiens.

RAB21 interacts with ELAVL1 (physical association; RAB21 rna). anti bait coimmunoprecipitation, epithelial cell, cervical cancer cell line, PMID 19322201